# patatin-like phospholipase domain-containing protein 3
KEGG ortholog K13534
Symbol: PNPLA3
EC: 3.1.1.3, 2.3.1.-

Reactions catalysed:
  Triacylglycerol + H2O <=> 1,2-Diacyl-sn-glycerol + Fatty acid (R02250)
  1,2-Diacyl-sn-glycerol + H2O <=> 1-Acylglycerol + Fatty acid (R02687)

Pathways:
  Glycerolipid metabolism (map00561)
  Metabolic pathways (map01100)
  Biosynthesis of secondary metabolites (map01110)

Modules:
  Acylglycerol degradation (M00098)

Functional classification:
  Enzymes > 3. Hydrolases > 3.1  Acting on ester bonds > 3.1.1  Carboxylic-ester hydrolases > 3.1.1.3  triacylglycerol lipase

Genes in model organisms:
  Homo sapiens (human): PNPLA3
  Mus musculus (house mouse): Pnpla3
  Rattus norvegicus (rat): Pnpla3
  Danio rerio (zebrafish): pnpla3

Cross-references:
  GO: 0004806

References:
  Kumari M et al. Adiponutrin functions as a nutritionally regulated lysophosphatidic acid acyltransferase. Cell Metab 15:691-702 (2012) doi:10.1016/j.cmet.2012.04.008
